PBP2 (SGD:S000000437)
Organism: Saccharomyces cerevisiae S288C
Type: Gene Ontology causal activity model

Annotated activities:
- PBP2 has mRNA binding [PMID 23222640]
- PBP2 acts in telomere maintenance [PMID 11739741]
Other statements:
- PBP2 (located in cytoplasm) [PMID 22842922]
- PBP2 (located in nucleus) [PMID 23222640]